An enzyme class
Reactions measured:
- D-Fructose + UDPglucose <-> UDP + Sucrose
- UDP-D-glucose + D-Fructose <-> UDP + Sucrose
- ADP + Sucrose <-> D-Fructose + ADP alpha-D-glucoside
- Sucrose + TDP <-> D-Fructose + TDPglucose
- Sucrose + CDP <-> D-Fructose + CDPglucose
- GDP + Sucrose <-> D-Fructose + GDPglucose
- Sucrose + dTDP <-> D-Fructose + dTDPglucose
- D-Fructose + UDP-N-acetyl-D-glucosamine <-> UDP + 2-Acetamido-2-deoxy-alpha-D-glucopyranosyl-beta-D-fructofuranoside
- UDP-D-galactose + D-Fructose <-> UDP + 1-alpha-D-Galactopyranosyl-2-beta-D-fructofuranoside
- UDP-D-glucose + 1-Deoxy-1-fluoro-beta-D-fructose <-> UDP + 1'-Deoxy-1'-fluoro-beta-D-fructofuranosyl-alpha-D-glucopyranoside
- UDP-D-glucose + L-Sorbose <-> UDP + alpha-D-Glucopyranosyl-alpha-L-sorbofuranoside
- UDP-D-glucose + D-Xylulose <-> UDP + alpha-D-Glucopyranosyl-alpha-D-xylulofuranoside
- UDP-D-glucose + D-Lyxose <-> UDP + alpha-D-Glucopyranosyl-alpha-D-lyxopyranoside

EC 2.4.1.13, sucrose synthase (SABIO-RK enzyme)
Other names: NDP-glucose:D-fructose 2-alpha-D-glucosyltransferase; UDPglucose-fructose glucosyltransferase; sucrose synthetase; sucrose-UDP glucosyltransferase; sucrose-uridine diphosphate glucosyltransferase; uridine diphosphoglucose-fructose glucosyltransferase
Class: Transferases > Glycosyltransferases > Hexosyltransferases